Triiodothyronine
Clarias batrachus, Comparative Toxicogenomics Database, MeSH D014284

Interactions in context:
- Triiodothyronine inhibits the reaction [Endosulfan results in decreased activity of LDH protein] (PMID 2331326)
- Triiodothyronine inhibits the reaction [Endosulfan results in decreased activity of MDH1 protein] (PMID 2331326)
- Triiodothyronine inhibits the reaction [Endosulfan results in decreased activity of MDH2 protein] (PMID 2331326)
